Halstoctacosanolide biosynthetic gene cluster (DoBISCUIT)

Organism: Streptomyces halstedii; strain HC34

Genes, in cluster order
- hlsA (Halsto_00010, AB241068 1000-13584, +): polyketide synthase. 1.1 PKS
- hlsB (Halsto_00020, AB241068 13667-35002, +): polyketide synthase. 1.1 PKS
  modules and substrates: 3 malonyl-CoA; 4 methylmalonyl-CoA; 5 methylmalonyl-CoA; 6 malonyl-CoA
  domain order (lower case is inactive): KS - AT - KR - ACP - KS - AT - DH - KR - ACP - KS - AT - DH - ER - KR - ACP - KS - AT - KR - ACP
  PMID 16568718: The complete biosynthetic gene cluster of the 28-membered polyketide macrolactones, halstoctacosanolides, from Streptomyces halstedii HC34. (J Antibiot (Tokyo). , 2006) Curator's comment: [PMID: 無し]Genome-inspired search for new antibiotics; Isolation and structure determination of new 28-membered polyketide macrolactones, halstoctacosanolides A and B, from Streptomyces halstedii HC34. Tetrahedron 60:3999-4005(2004) --- [PMID: 16568718](2006) halstoctacosanolide生合成に関与するgene clusterのクローニングを行い、完全長を決定した文献。 hlsB(7111aa): PKS(module 3-6)
- hlsC (Halsto_00030, AB241068 35002-50664, +): polyketide synthase. 1.1 PKS
  modules and substrates: 7 methylmalonyl-CoA; 8 malonyl-CoA; 9 malonyl-CoA
  domain order (lower case is inactive): KS - AT - KR - ACP - KS - AT - DH - KR - ACP - KS - AT - DH - KR - ACP
  PMID 16568718: The complete biosynthetic gene cluster of the 28-membered polyketide macrolactones, halstoctacosanolides, from Streptomyces halstedii HC34. (J Antibiot (Tokyo). , 2006) Curator's comment: halstoctacosanolide生合成に関与するgene clusterのクローニングを行い、完全長を決定した文献。 hlsC(5220aa): PKS(module 7-9)
- hlsD (Halsto_00040, AB241068 50682-66650, +): polyketide synthase. 1.1 PKS
  modules and substrates: 10 methylmalonyl-CoA; 11 malonyl-CoA; 12 malonyl-CoA
  domain order (lower case is inactive): KS - AT - DH - ER - KR - ACP - KS - AT - kr - ACP - KS - AT - KR - ACP
  PMID 16568718: The complete biosynthetic gene cluster of the 28-membered polyketide macrolactones, halstoctacosanolides, from Streptomyces halstedii HC34. (J Antibiot (Tokyo). , 2006) Curator's comment: halstoctacosanolide生合成に関与するgene clusterのクローニングを行い、完全長を決定した文献。 hlsD(5322aa): PKS(module 10-12) module11のKR domainはたぶんinactiveだが、NADP-bindingに必要なactive site motif (GXGXXGXXXA)、並びにactive siteにおけるcatalytic triadであるLys, Ser, Tyr共に保存されており、inactiveとなる理由が明らかでない。
- hlsE (Halsto_00050, AB241068 66650-78079, +): polyketide synthase. 1.1 PKS
  modules and substrates: 13 methylmalonyl-CoA; 14 malonyl-CoA
  domain order (lower case is inactive): KS - AT - DH - ER - KR - ACP - KS - AT - kr - ACP
  PMID 16568718: The complete biosynthetic gene cluster of the 28-membered polyketide macrolactones, halstoctacosanolides, from Streptomyces halstedii HC34. (J Antibiot (Tokyo). , 2006) Curator's comment: halstoctacosanolide生合成に関与するgene clusterのクローニングを行い、完全長を決定した文献。 hlsE(3809aa): PKS(module 13,14) module14のKR domainはたぶんinactiveだが、NADP-bindingに必要なactive site motif (GXGXXGXXXA)、並びにactive siteにおけるcatalytic triadであるLys, Ser, Tyr共に保存されており、inactiveとなる理由が明らかでない。
- hlsF (Halsto_00060, AB241068 78095-93793, +): polyketide synthase. 1.1 PKS
  modules and substrates: 15 methylmalonyl-CoA; 16 methylmalonyl-CoA; 17 malonyl-CoA
  domain order (lower case is inactive): KS - AT - DH - KR - ACP - KS - AT - DH - KR - ACP - KS - AT - KR - ACP
  PMID 16568718: The complete biosynthetic gene cluster of the 28-membered polyketide macrolactones, halstoctacosanolides, from Streptomyces halstedii HC34. (J Antibiot (Tokyo). , 2006) Curator's comment: halstoctacosanolide生合成に関与するgene clusterのクローニングを行い、完全長を決定した文献。 hlsF(5232aa): PKS(module 15-17)
- hlsG (Halsto_00070, AB241068 93794-100093, +): polyketide synthase. 1.1 PKS
  modules and substrates: 18 methylmalonyl-CoA
  domain order (lower case is inactive): KS - AT - DH - KR - ACP - TE
  PMID 16568718: The complete biosynthetic gene cluster of the 28-membered polyketide macrolactones, halstoctacosanolides, from Streptomyces halstedii HC34. (J Antibiot (Tokyo). , 2006) Curator's comment: halstoctacosanolide生合成に関与するgene clusterのクローニングを行い、完全長を決定した文献。 hlsG(2099aa): PKS(module 18)
- hlsH (Halsto_00080, AB241068 100132-101346, +): cytochrome P450. C-4 keto group formation; 3.3 modification reduction
  PMID 16568718: The complete biosynthetic gene cluster of the 28-membered polyketide macrolactones, halstoctacosanolides, from Streptomyces halstedii HC34. (J Antibiot (Tokyo). , 2006) Curator's comment: halstoctacosanolide生合成に関与するgene clusterのクローニングを行い、完全長を決定した文献。 hlsH(404aa): Cytochrome P450 monooxygenase また、hlsH, hlsIそれぞれの欠損変異株を作製して、各々の機能を明らかにしている。 Halstoctacosanolide B より Halstoctacosanolide A への変換をHlsH が司る。 (Halstoctacosanolide B の C-4 methylene group を酸化して carbonyl化)
- hlsI (Halsto_00090, AB241068 101343-102587, +): cytochrome P450. C-32 hydroxylate; 3.3 modification reduction

PKS Type: TypeI modular
Starter Unit: methylmalonyl-CoA
Chain Length: 19
Sugar Unit: none
Classification: Other Macrocyclic Lactone
Activity: Antibacterial
Composition: A: C48H76O12, Halstoctacosanolide

References
The complete biosynthetic gene cluster of the 28-membered polyketide macrolactones, halstoctacosanolides, from Streptomyces halstedii HC34. Tohyama S, Kakinuma K, Eguchi T. J Antibiot (Tokyo). 59 (2006) 44-52, PMID 16568718